EC 1.14.11.79: protein-L-histidine (3S)-3-hydroxylase (BRENDA)

Bundred, J.; Hendrix, E.; Coleman, M. The emerging roles of ribosomal histidyl hydroxylases in cell biology, physiology and disease (2018), Cell. Mol. Life Sci., 75, 4093-4105 .
Organisms: Homo sapiens
Protein: RIOX2 (Q8IUF8), RIOX1 (Q9H6W3) (RIOX2 (Q8IUF8): isoform Riox2; RIOX1 (Q9H6W3): isoform Riox1, cf. EC 1.14.11.27)
Natural substrates and products: NHXH is the preferred motif for hydroxylation; [Rpl27a]-L-histidine39 + 2-oxoglutarate + O2 -> [Rpl27a]-(3S)-3-hydroxy-L-histidine39 + succinate + CO2 (substrate i.e. large ribosomal subunit protein); [Rpl8]-L-histidine216 + 2-oxoglutarate + O2 -> [Rpl8]-(3S)-3-hydroxy-L-histidine216 + succinate + CO2 (substrate i.e. 60S ribosomal protein)
Function: evolution (MINA53 belongs to a group of JmjC 2OG-oxygenases that does not contain other obvious functional domains); evolution (NO66 belongs to a group of JmjC 2OG-oxygenases that does not contain other obvious functional domains); physiological function (NO66 hydroxylation reaction serves to properly orientate the 28S rRNA in the vicinity of the peptidyl transferase center)
Expression: expression is regulated by growth-responsive transcription factors
Localisation: nucleolus; ribosome
Application: medicine (MINA53 is overexpressed in multiple cancer types, blocking MINA53 expression limits the proliferative capacity of several tumor cell lines in vitro. MINA53 acts as an immuno-modulator); medicine (NO66 inhibits the ability of Osterix to drive osteoblast-specific gene transcription. Overexpression of NO66 is sufficient to suppress the transactivation domain of Osterix. Mesenchymal-specific ablation of NO66 increases the expression of genes that promote bone growth and development in mice)
Names used: MINA53; NO66; RIOX2

Ge, W.; Wolf, A.; Feng, T.; Ho, C.; Sekirnik, R.; Zayer, A.; Granatino, N.; Cockman, M.; Loenarz, C.; Loik, N.; Hardy, A.; Claridge, T.; Hamed, R.; Chowdhury, R.; Gong, L.; Robinson, C.; Trudgian, D.; Jiang, M.; MacKeen, M.; McCullagh, J.; Gordiyenko, Y. Oxygenase-catalyzed ribosome hydroxylation occurs in prokaryotes and humans (2012), Nat. Chem. Biol., 8, 960-962 .
Organisms: Homo sapiens
Protein: RIOX2 (Q8IUF8), RIOX1 (Q9H6W3) (RIOX2 (Q8IUF8): isoform Riox2; RIOX1 (Q9H6W3): isoform Riox1, cf. EC 1.14.11.27)
Natural substrates and products: HXHR is the preferred motif for hydroxylation; [Rpl27a]-L-histidine39 + 2-oxoglutarate + O2 -> [Rpl27a]-(3S)-3-hydroxy-L-histidine39 + succinate + CO2 (substrate i.e. 60S ribosomal protein); [Rpl8]-L-histidine216 + 2-oxoglutarate + O2 -> [Rpl8]-(3S)-3-hydroxy-L-histidine216 + succinate + CO2 (substrate i.e. 60S ribosomal protein)
Substrates and products: NHXH is the preferred motif for hydroxylation
Function: physiological function (enzyme catalyzes the hydroxylation of L-histidine residues in the 60S ribosomal protein Rpl8. Also catalyzes histone L-lysine demethylation activities, demethylates histone H3 residues H3K4me and H3K36me, i.e. activities of ECs 1.14.11.67 and 1.14.11.27, respectively); physiological function (enzyme catalyzes the hydroxylation of L-histidine residues in the 60S ribosomal protein Rpl8. Also catalyzes histone L-lysine demethylation activities, demethylates histone H3 residues H3K9me3, i.e. activity of EC 1.14.11.66)
Localisation: nucleolus; ribosome
Source tissue: HEK-293T cell
Names used: C14orf169; MAPJD; MDIG; MINA; MINA53; NO52; NO66; RIOX1; RIOX2